LY6E: pathway-derived functional interactions
Reactome functional interaction network. Organism: Homo sapiens.

LY6E is acted on by [catalysis] GPLD1.
LY6E is acted on by [expression control] STAT1.